# Il36b
Organism: Mus musculus
Protein name: Interleukin-36 beta

Receptors in cell-cell communication lists:
- Il1rap (Interleukin-1 receptor accessory protein): listed by ConnectomeDB2025, OmniPath ligrecextra; stimulation; PMID 14734551
- Il1rl2 (Interleukin-1 receptor-like 2): listed by ConnectomeDB2025, OmniPath ligrecextra; stimulation; PMID 14734551, 21965679
- Il1rl2+Il1rap: listed by CellChatDB v2; IL1 signalling; secreted signaling; KEGG: mmu04060
- Il36rn (Interleukin-36 receptor antagonist protein): listed by OmniPath ligrecextra; PMID 25673295